Organism: Arabidopsis thaliana
Source: GreenCells
Tissue: root

Published markers (12):
- ARFB1A (ADP-ribosylation factor B1A): ARFB1A; https://doi.org/10.1016/j.molp.2021.01.001
- AT1G73630 (EF hand calcium-binding protein family): CML26; https://doi.org/10.1104/pp.18.01482
- AT1G79520 (Cation efflux family protein): MTP9; https://doi.org/10.1104/pp.18.01482
- AT3G03505 (ncRNA): -; https://doi.org/10.1016/j.molp.2021.01.001
- AT3G19550 (glutamate racemase): AT3G19550; https://doi.org/10.1104/pp.18.01482
- AT4G00880 (SAUR-like auxin-responsive protein family): AT4G00880; https://doi.org/10.1104/pp.18.01482
- AT4G14020 (Rapid alkalinization factor (RALF) family protein): AT4G14020; https://doi.org/10.1104/pp.18.01482
- AT4G15690 (Thioredoxin superfamily protein): GRXS5; https://doi.org/10.1104/pp.18.01482
- EDS16 (ADC synthase superfamily protein): ICS1; https://doi.org/10.1104/pp.18.01482
- IPT7 (isopentenyltransferase 7): IPT7; https://doi.org/10.1104/pp.18.01482
- PRF3 (profilin): PFN3; https://doi.org/10.1104/pp.18.01482
- TH7 (thioredoxin H-type 7): TRX7; https://doi.org/10.1104/pp.18.01482

Cell type: Phloem companion cells, root
